Glutathione biosynthesis in Salmonella schwarzengrund (strain CVM19633)

Class: Sulfur metabolism

Sub-pathway: glutathione from L-cysteine and L-glutamate
Step 1 of 2: Glutamate--cysteine ligase, gene gshA (SeSA_A2968), UniProt B4TT00, EC 6.3.2.2
  L-cysteine + L-glutamate + ATP = gamma-L-glutamyl-L-cysteine + ADP + phosphate + H(+) [RHEA:13285]
  Evidence for the pathway: by sequence model
